# Asbestosis
Organism: Homo sapiens
Source: DisGeNet, disease

Members (14):
- ARG1, ATF6, CFD, DDIT3, GSTT1, HSPA5, NLRP3, NOS2, PRDX1, PRDX2, SERPINA1, SPP1, TNF, TPM4